Curated chemical-gene interactions, Comparative Toxicogenomics Database
Organism: Cricetulus griseus

The compound results in decreased activity of protein:
- TERT (PMID 11563329)

Compound: Niacinamide (MeSH D009536)
